Kcnd3 (potassium voltage-gated channel subfamily D member 3)
Rattus norvegicus, PhosphoSitePlus regulatory sites

Protein type: Channel, potassium; Membrane protein, integral; Membrane protein, multi-pass
UniProt: Q62897

Modified sites with a known effect (2):
- S535 phosphorylation: YPSTRSPsLSSHSGL | domain DUF3399 | function: activity, inhibited | PMID 18599872
- S569 phosphorylation: LPATRLRsMQELSTI | function: activity, inhibited | PMID 18599872
